Regulon: Rv2827c regulon
Species: Mycobacterium tuberculosis H37Rv
Database: Abasy Atlas
Regulator gene: hypothetical protein

Activated targets (1):
- Rv2827c, hypothetical protein: weak evidence

Repressed targets (1):
- phoP, two component system response transcriptional positive regulator PhoP: weak evidence

Targets with no stated sign (2):
- Rv1489A, hypothetical protein: weak evidence
- rmlB, dTDP-glucose 4,6-dehydratase: weak evidence
